EIL1 regulon
Arabidopsis thaliana, AGRIS AtRegNet

Regulator gene: AT2G27050, ETHYLENE-INSENSITIVE3-like 1

Targets (1):
- C4H (AT2G30490), cinnamate-4-hydroxylase: direct, Taylor-Teeples et al. 2014, PMID 25533953
